Pathway: siroheme biosynthesis
Organism: Yersinia pestis bv. Antiqua (strain Antiqua)

Class: Porphyrin-containing compound metabolism

Sub-pathway: precorrin-2 from uroporphyrinogen III
Step 1 of 1: Siroheme synthase, gene cysG (YPA_3311), UniProt Q1C2P9, EC 2.1.1.107, 1.3.1.76, 4.99.1.4
  uroporphyrinogen III + 2 S-adenosyl-L-methionine = precorrin-2 + 2 S-adenosyl-L-homocysteine + H(+) [RHEA:32459]
  precorrin-2 + NAD(+) = sirohydrochlorin + NADH + 2 H(+) [RHEA:15613]
  siroheme + 2 H(+) = sirohydrochlorin + Fe(2+) [RHEA:24360]
  Function: Multifunctional enzyme that catalyzes the SAM-dependent methylations of uroporphyrinogen III at position C-2 and C-7 to form precorrin-2 via precorrin-1. Then it catalyzes the NAD-dependent ring dehydrogenation of precorrin-2 to yield sirohydrochlorin. Finally, it catalyzes the ferrochelation of sirohydrochlorin to yield siroheme.
  Evidence for the pathway: by sequence model

Sub-pathway: sirohydrochlorin from precorrin-2
Step 1 of 1: Siroheme synthase, gene cysG (YPA_3311), UniProt Q1C2P9, EC 2.1.1.107, 1.3.1.76, 4.99.1.4
  uroporphyrinogen III + 2 S-adenosyl-L-methionine = precorrin-2 + 2 S-adenosyl-L-homocysteine + H(+) [RHEA:32459]
  precorrin-2 + NAD(+) = sirohydrochlorin + NADH + 2 H(+) [RHEA:15613]
  siroheme + 2 H(+) = sirohydrochlorin + Fe(2+) [RHEA:24360]
  Function: Multifunctional enzyme that catalyzes the SAM-dependent methylations of uroporphyrinogen III at position C-2 and C-7 to form precorrin-2 via precorrin-1. Then it catalyzes the NAD-dependent ring dehydrogenation of precorrin-2 to yield sirohydrochlorin. Finally, it catalyzes the ferrochelation of sirohydrochlorin to yield siroheme.
  Evidence for the pathway: by sequence model

Sub-pathway: siroheme from sirohydrochlorin
Step 1 of 1: Siroheme synthase, gene cysG (YPA_3311), UniProt Q1C2P9, EC 2.1.1.107, 1.3.1.76, 4.99.1.4
  uroporphyrinogen III + 2 S-adenosyl-L-methionine = precorrin-2 + 2 S-adenosyl-L-homocysteine + H(+) [RHEA:32459]
  precorrin-2 + NAD(+) = sirohydrochlorin + NADH + 2 H(+) [RHEA:15613]
  siroheme + 2 H(+) = sirohydrochlorin + Fe(2+) [RHEA:24360]
  Function: Multifunctional enzyme that catalyzes the SAM-dependent methylations of uroporphyrinogen III at position C-2 and C-7 to form precorrin-2 via precorrin-1. Then it catalyzes the NAD-dependent ring dehydrogenation of precorrin-2 to yield sirohydrochlorin. Finally, it catalyzes the ferrochelation of sirohydrochlorin to yield siroheme.
  Evidence for the pathway: by sequence model
